Candidate Homo sapiens genes, from OCR of the figure and alias matching: SCUBE3, TGFBR1, CCNE1, CDK2

Caption: Schematic diagram of the validation hypothesis of this study: SCUBE3 activates the PI3K/AKT pathway by binding to the TGFβRII receptor to phosphorylate GSK3β to inhibit its kinase activity, thereby inhibiting the ubiquitination of CCNE1, leading to the accumulation of CCNE1 and ultimately promoting the proliferation of liver cancer cells
Paper: SCUBE3 downregulation modulates hepatocellular carcinoma by inhibiting CCNE1 via TGFβ/PI3K/AKT/GSK3β pathway. Pan Xu, et al. Cancer Cell Int. 2022;22:1. PMC8725472, F8
Pathway figure: SCUBE3 downregulation modulates hepatocellular carcinoma by inhibiting CCNE1 via TGFB/PI3K/AKT/GSK3B pathway
